Reaction: Extracellular lipopolysaccharide group O:52 with a very long O antigen polysaccharide (MNXM1092158) [side 1] = Extracellular lipopolysaccharide group O:52 with a very long O antigen polysaccharide (MNXM1092158) [side 2]
Mass and charge balanced. Transport between compartments.

The same reaction in each source database:
- BiGG: Extracellular lipopolysaccharide group O:52 with a very long O antigen polysaccharide [model boundary] = Extracellular lipopolysaccharide group O:52 with a very long O antigen polysaccharide [extracellular]
- BiGG: Extracellular lipopolysaccharide group O:52 with a very long O antigen polysaccharide [extracellular] = Extracellular lipopolysaccharide group O:52 with a very long O antigen polysaccharide [periplasm]

Names: Lipopolysaccharide with a very long O-antigen consisting of 15 repeat units group O:52 export; Lipopolysaccharide with very long O-antigen consisting of 100 repeat units group O:52 lpt translocase via ATP binding cassette

Source identifiers: BiGG EX_LPS52_VL_e, BiGG LPS52TVL
MetaNetX MNXR156544
